# The Intracellular Chloride Channel (CLIC) Family (TC 1.A.12)

Transporter Classification Database family. Class 1: Channels/Pores; subclass 1.A: α-Type Channels.

Proteins of the CLIC family are voltage-sensitive chloride channels found in intracellular membranes but not the plasma membranes of animal cells. They are found in human nuclear membranes, and the bovine protein targets to the microsomes, but not the plasma membrane, when expressed in Xenopus laevis oocytes. These proteins are thought to function in the regulation of the membrane potential and in transepithelial ion absorption and secretion in the kidney (Singh, 2010). They possess one or two putative transmembrane α-helical spanners (TMSs). The bovine p64 protein is 437 amino acyl residues in length and has the two putative TMSs at positions 223-239 and 367-385. The N- and C-termini are cytoplasmic, and the large central luminal loop may be glycosylated. The human nuclear protein (CLIC1 or NCC27) is much smaller (241 residues) and has only one putative TMS at position 30-36. It is homologous to the second half of p64. CLIC1 is functional as a homooligomer (probably a homotetramer) and can be expressed in bacteria. It exists in both soluble and membrane-associated forms, and the soluble form inserts into lipid bilayers in a spontaneous, pH-dependent, two state process to form active Cl- channels (Warton et al., 2002). A crystal structure for the soluble monomeric form of CLIC1 is available at 1.4 Å resolution (Harrop et al., 2001). It is structurally similar to members of the glutathione-S-transferase superfamily. It has a redox site like that of glutaredoxin. Homologues include proteins of unknown function from C. elegans and D. melanogaster, as well as several glutathione-dependent dihydroascorbate reductases from plants. Bacterial homologues are also found (i.e., the stringent starvation protein A of Neisseria meningitidis (pirB81024)).

CLIC5 was the first mitochondrial chloride channel to be identified in the inner mitochondrial membrane, while CLIC4 is located predominantly in the outer mitochondrial membrane. Gururaja Rao et al. 2020 discussed the intracellular chloride channels, their roles in pathologies, such as cardiovascular, cancer, and neurodegenerative diseases, and developments concerning their usage as theraputic targets in humans. CLICs are upregulated or downregulated in certain types of cancer, and in certain cases, during cell cycle progression, the localization and functions of the cytosolic form of the transmembrane CLIC proteins are also altered (Wang et al. 2021).

There are six human paralogues within the CLIC family, all of which encode putative chloride (anion selective) channels. CLIC1, 4, 5A and 5 have been reconstituted in artificial liposomes (Berryman et al., 2004; Singh et al., 2007). Cl- flux is sensitive to the chloride channel blocker, IAA-94. It associates with the cytoskeleton including a protein, ezrin, in apical microvilli, but may normally be in an intracellular membrane compartment (Berryman et al., 2004). Many CLICs are strongly associated with cytoskeletal proteins. CLIC1, CLIC4 and CLIC5, in planar lipid bilayers, form multiconductance channels that are almost equally permeable to Na(+), K(+) and Cl(-), suggesting that the 'CLIC' nomenclature may need to be revised. CLIC1 and CLIC5, but not CLIC4, were strongly and reversibly inhibited (or inactivated) by 'cytosolic' F-actin in the absence of any other protein. This inhibitory effect could be reversed by using cytochalasin to disrupt the F-actin. They regulate chloride ion concentration, stabilization of cell membrane potential, trans-epithelial transport, cell volume and apoptotic processes in response to cellular stress.

The crystal structures of human CLIC1 and CLIC2 have been determined. CLIC1 is a disulfide bonded dimer, but CLIC2 is a monomer with an intramolecular disulfide bond, irrespective of redox conditions (Cromer et al., 2007). CLIC2 forms pH-dependent chloride channels in vitro with higher channel activity at low pH values. The channels are subject to redox regulation. In both crystal forms, an extended loop region from the C-terminal domain, called the foot loop, inserting itself into an interdomain crevice of a neighboring molecule, is observed. The equivalent region in the structurally related glutathione transferase superfamily corresponds to the active site. This so-called foot-in-mouth interaction suggests that CLIC2 might recognize other proteins such as the ryanodine receptor through a similar interaction (Cromer et al., 2007).

The genome of Arabidopsis thaliana contains unusual members of the glutathione S-transferase (GST) superfamily with a cysteine in place of a serine at the active site. Four of these genes (at-dhar 1-4) have appreciable homology to intracellular Cl- channels (CLICs) from vertebrates and invertebrates (Elter et al., 2007). Transient expression of AtDHAR1 as the wild-type protein or as a chimera with GFP in mammalian HEK293 or Chinese hamster ovary cells generated a distinct inward rectifying conductance with characteristic biphasic kinetics but no apparent ion selectivity. Analysis of the subcellular localization of AtDHRA1::GFP showed that the bulk of the protein was located in the cytoplasm as soluble protein; however, an appreciable fraction of it could also be found in association with the non-soluble microsomal fraction. Thus, plant members of the GST superfamily are similar to those from animals and have multiple functions. The increase of ion conductance by AtDHAR1 is better explained by a CLIC-like channel activity than by a modification of endogenous channel proteins (Elter et al., 2007).

Ponsioen et al., (2009) have reported that cytosolic CLIC4 undergoes rapid but transient translocation to discrete domains at the plasma membrane upon stimulation of G13-coupled, RhoA-activating receptors, such as those for lysophosphatidic acid, thrombin and sphingosine-1-phosphate. CLIC4 recruitment is strictly dependent on Galpha13-mediated RhoA activation and F-actin integrity, but not on Rho-kinase activity; it is constitutively induced upon enforced RhoA-GTP accumulation. Membrane-targeted CLIC4 does not appear to enter the plasma membrane or modulate transmembrane chloride currents. Mutational analysis reveals that CLIC4 translocation depends on at least six conserved residues, including reactive Cys35, whose equivalents are critical for the enzymatic function of GSTs. Ponsioen et al. (2009) suggest that CLIC4 is regulated by RhoA to be targeted to the plasma membrane, where it may function not as an inducible chloride channel but rather by displaying Cys-dependent transferase activity toward a yet unknown substrate. Membrane interaction promotes transmembrane extension and oligomerization of CLIC1 (Goodchild et al., 2011).

Chloride intracellular channel protein 1 (CLIC1) exists as a soluble monomer or in an integral membrane form. The TMS implicated in membrane penetration and pore formation, comprises helix α1 and strand β2 of the N-domain of soluble CLIC1. Peter et al. (2013) reported the secondary, tertiary and quaternary structural changes of the CLIC1 TMS as it partitions between an aqueous and membrane-mimicking environment. A synthetic 30-mer peptide comprising this TMS was examined in sodium dodecyl sulfate (SDS) micelles, and 1-palmitoyl-2-oleoyl-sn-glycero-3-phosphocholine (POPC) liposomes. In the membrane, the peptide assumes a helical structure, acquisition of this secondary structure is concentration-dependent, suggesting an oligomerization event. Stable dimeric and trimeric species were identified using SDS-polyacrylamide gel electrophoresis (Peter et al. 2013).

The Chloride Intracellular Ion Channel (CLIC) family consists of six conserved proteins in humans. Members exist as both monomeric soluble proteins and integral membrane proteins where they function as chloride-selective ion channels. Structural studies showed that in the soluble form, CLIC proteins adopt a glutathione S-transferase (GST) fold with an active site exhibiting a conserved glutaredoxin monothiol motif, similar to the omega class GSTs. Al Khamici et al. 2015 demonstrated that CLIC proteins have glutaredoxin-like glutathione-dependent oxidoreductase enzymatic activity. CLICs 1, 2 and 4 demonstrate typical glutaredoxin-like activity using 2-hydroxyethyl disulfide as a substrate. Mutagenesis experiments identify cysteine 24 as the catalytic cysteine residue in CLIC1, consistent with its structure. CLIC1 reduces sodium selenite and dehydroascorbate in a glutathione-dependent manner. The drugs IAA-94 and A9C specifically block CLIC channel activity and inhibit CLIC1 oxidoreductase activity. This activity may regulate CLIC ion channel function (Al Khamici et al. 2015).Several human CLIC homologues may contribute to diseases including cancer (Leanza et al. 2013). The cellular redox environment and pH are facilitators of CLIC1 insertion into membranes, but spontaneous membrane insertion of CLIC1 is regulated by membrane cholesterol. A GXXXG motif in CLIC1 likely serves as the cholesterol-binding domain that facilitates the protein's membrane interaction and insertion (Hossain et al. 2019).

The generalized transport reaction believed to be catalyzed by proteins of the CLIC family is:

Cl- (cytoplasm) → Cl- (intraorganellar space).